Left side:
- 1,2,3-tri-(9Z,12Z,15Z)-octadecatrienoylglycerol [1,2,3-trilinolenoylglycerol]: CHEBI:75845; formula C57H92O6, charge 0; SMILES CC/C=C\C/C=C\C/C=C\CCCCCCCC(=O)OCC(COC(=O)CCCCCCC/C=C\C/C=C\C/C=C\CC)OC(=O)CCCCCCC/C=C\C/C=C\C/C=C\CC
- H2O [water]: CHEBI:15377; formula H2O, charge 0; SMILES O
Right side:
- 2,3-di-(9Z,12Z,15Z)-octadecatrienoyl-sn-glycerol [2,3-dilinolenoyl-sn-glycerol]: CHEBI:75855; formula C39H64O5, charge 0; SMILES CC/C=C\C/C=C\C/C=C\CCCCCCCC(=O)OC[C@@H](CO)OC(=O)CCCCCCC/C=C\C/C=C\C/C=C\CC
- (9Z,12Z,15Z)-octadecatrienoate [α-linolenate]: CHEBI:32387; formula C18H29O2, charge -1; SMILES CC/C=C\C/C=C\C/C=C\CCCCCCCC(=O)[O-]
- H(+) [hydron]: CHEBI:15378; formula H, charge 1; SMILES [H+]
Reaction SMILES (left to right): CC/C=C\C/C=C\C/C=C\CCCCCCCC(=O)OCC(COC(=O)CCCCCCC/C=C\C/C=C\C/C=C\CC)OC(=O)CCCCCCC/C=C\C/C=C\C/C=C\CC.[H]O[H]>>CC/C=C\C/C=C\C/C=C\CCCCCCCC(=O)OC[C@@H](CO)OC(=O)CCCCCCC/C=C\C/C=C\C/C=C\CC.CC/C=C\C/C=C\C/C=C\CCCCCCCC(=O)[O-].[H+]
Status: approved, chemically balanced.

Enzymes curated in Swiss-Prot (4 proteins, 4 organisms):
- Mus musculus (Mouse): Pnpla2, Patatin-like phospholipase domain-containing protein 2 (Q8BJ56; physiological direction left-to-right; experimental; PMID:23066022)
- Bos taurus (Bovine): PNPLA2, Patatin-like phospholipase domain-containing protein 2 (Q2KI18; physiological direction left-to-right; by similarity)
- Homo sapiens (Human): PNPLA2, Patatin-like phospholipase domain-containing protein 2 (Q96AD5; physiological direction left-to-right; by similarity)
- Rattus norvegicus (Rat): Pnpla2, Patatin-like phospholipase domain-containing protein 2 (P0C548; physiological direction left-to-right; by similarity)

Literature: PMID:23066022

These participants make up RHEA:38415: 1,2,3-tri-(9Z,12Z,15Z)-octadecatrienoylglycerol + H2O = 2,3-di-(9Z,12Z,15Z)-octadecatrienoyl-sn-glycerol + (9Z,12Z,15Z)-octadecatrienoate + H(+)
Gene Ontology function: GO:0004806 triacylglycerol lipase activity
Specific form of: a triacyl-sn-glycerol + H2O = a 2,3-diacyl-sn-glycerol + a fatty acid + H(+) (RHEA:38499)
